Ligand: isradipine
Type: synthetic organic, approved drug

Targets:
1. Cav1.2 [Cacna1c] (gating inhibitor, antagonist; pIC50 7.5; mouse; PMID 15146240)
2. Cav1.2 [CACNA1C] (gating inhibitor, antagonist; pIC50 8.8; human; arterial smooth muscle-like activity; PMID 28592699)
3. Cav1.2 [CACNA1C] (gating inhibitor, antagonist; pIC50 8.5; human; dopamine neuron neuron-like activity; PMID 28592699)
4. Cav1.3 [CACNA1D] (gating inhibitor; pIC50 7.8-8.2; human; dopamine neuron-like activity; splice variant-dependent; PMID 28592699)
5. Cav1.3 [CACNA1D] (gating inhibitor; human; PMID 11285265)
6. Cav1.3 [CACNA1D] (gating inhibitor, non-selective; pIC50 9.3; human; PMID 19029287)
7. Cav1.4 [CACNA1F] (gating inhibitor, antagonist; human; PMID 12853422)
8. Cav1.4 [Cacna1f] (gating inhibitor, antagonist; pIC50 6.7; mouse; PMID 14744918)